MNXR133163: reaction in the MetaNetX namespace

Reaction: calcitriol + O2 + NADPH = Trihydroxyvitamin D3 + NADP(+) + H2O
Not balanced or not checked.
Compounds:
- calcitriol (MNXM1370932; chebi:17823), C27H44O3, charge 0, SMILES C=C1/C(=C\C=C2/CCC[C@]3(C)[C@@H]([C@H](C)CCCC(C)(C)O)CC[C@@H]23)C[C@@H](O)C[C@@H]1O
- O2 (MNXM735438; chebi:15379), O2, charge 0, SMILES O=O
- NADPH (MNXM738702; chebi:57783), C21H26N7O17P3, charge -4, SMILES NC(=O)C1=CN([C@@H]2O[C@H](COP(=O)([O-])OP(=O)([O-])OC[C@H]3O[C@@H](N4C=NC5=C4N=CN=C5N)[C@H](OP(=O)([O-])[O-])[C@@H]3O)[C@@H](O)[C@H]2O)C=CC1
- Trihydroxyvitamin D3 (MNXM165195; sabiorkM:21188)
- NADP(+) (MNXM5; chebi:58349), C21H25N7O17P3, charge -3, SMILES NC(=O)C1=CC=C[N+]([C@@H]2O[C@H](COP(=O)([O-])OP(=O)([O-])OC[C@H]3O[C@@H](N4C=NC5=C4N=CN=C5N)[C@H](OP(=O)([O-])[O-])[C@@H]3O)[C@@H](O)[C@H]2O)=C1
- H2O (WATER; mnx:WATER), H2O, charge 0, SMILES [H]O[H]
EC numbers: 1.14

The same reaction in each source database:
- SABIO-RK 7066: H+ + NADPH + O2 + 1-alpha, 25-Dihydroxyvitamin D3 = H2O + NADP+ + Trihydroxyvitamin D3
